Reaction: Cholesterol-Ester-Tridec + H2O = tridecanoic acid + cholesterol
Not balanced or not checked.

The same reaction in each source database:
- BiGG: H+ + Chsterol c + Tridecanoic Acid = H2O H2O + Cholesterol-Ester-Tridec

Names: Steryl-Ester Acylhydrolase

Source identifiers: BiGG HMR_3685
MetaNetX MNXR158767
